alphaxalone
Danio rerio, Comparative Toxicogenomics Database, MeSH C006477

Effects on cell and tissue processes:
- alphaxalone inhibits the reaction [Picrotoxin results in increased chemosensory behavior] (PMID 29499247)
- alphaxalone results in decreased chemosensory behavior (PMID 29499247)
- alphaxalone inhibits the reaction [Picrotoxin results in increased positive regulation of locomotion involved in locomotory behavior] (PMID 29499247)
- alphaxalone results in decreased positive regulation of locomotion involved in locomotory behavior (PMID 29499247)
